Hippo pathway in innate anti-bacterial immunity
The Hippo Pathway in Innate Anti-microbial Immunity and Anti-tumor Immunity. Qian Zhang, et al. Front Immunol. 2020;11:1473. PMC7417304, F2

The Hippo pathway in innate anti-bacterial immunity. Hippo-YAP signaling is considerably involved in innate anti-bacterial immunity at multiple layers to address the activity of TLRs and NF-κB and ROS production.

Text mining of the figure suggests these Homo sapiens genes: MYD88, MST1, IRAK4, TRAF3, TBK1, IRF3, IRF7, ECSIT, RAC1, TRAF6
